MNXR158439: Cholestanetriol 26-Monooxygenase

Reaction: H(+) + O2 + NADPH + 5Beta-Cholestane-3Alpha,7Alpha,24-Triol = NADP(+) + 5Beta-Cholestane-3Alpha,7Alpha,24,26-Tetrol + H2O
Mass and charge balanced.

The same reaction in each source database:
- BiGG HMR_1747 (Cholestanetriol 26-Monooxygenase): H2O H2O + Nicotinamide adenine dinucleotide phosphate + 5Beta-Cholestane-3Alpha,7Alpha,24,26-Tetrol = H+ + Nicotinamide adenine dinucleotide phosphate - reduced + O2 O2 + 5Beta-Cholestane-3Alpha,7Alpha,24-Triol
- VMH HMR_1747: O2 + h + Nicotinamide adenine dinucleotide phosphate - reduced + 5Beta-Cholestane-3Alpha,7Alpha,24-Triol => Water + Nicotinamide adenine dinucleotide phosphate + 5Beta-Cholestane-3Alpha,7Alpha,24,26-Tetrol
